LOCoF2 nanoreactors that unleash a self-amplifying pyroptosis and cGAS-STING activation cycle via lactate depletion for a potent catalytic immunotherapy
Leveraging the crosstalk between cGAS-STING and pyroptosis by nanomedicine to enhance antitumor immunity. Yumin Wang, et al. J Nanobiotechnology. 2026;24(NA). PMC13227771, F5

Schematic illustration of LOCoF2 nanoreactors that unleash a self-amplifying pyroptosis and cGAS-STING activation cycle via lactate depletion for a potent catalytic immunotherapy. The LOCoF₂ nanoreactor consumes lactate and generates ROS through cascade catalysis, depleting an immunosuppressive metabolite while inducing oxidative stress. This triggers caspase-1/GSDMD-mediated pyroptosis, characterized by mitochondrial damage and release of mitochondrial DNA (mtDNA) into the cytosol. The liberated mtDNA acts as a potent cGAS agonist, activating the STING pathway. Concurrently, Co²⁺ ions released from the nanoreactor synergistically enhance STING signaling by promoting TBK1/IRF3 phosphorylation. The resulting type I interferon production amplifies pyroptosis, creating a self-reinforcing loop that drives DC maturation, cytotoxic T-cell infiltration, and reversal of immunosuppression

Automatic matches of the figure's words to Homo sapiens gene names (unchecked): LOX, NANOG, CGAS, CTNNB1, SOX2, GSDMD, IRF3, TAM
